Pathway figure: Feed efficiency and the autophagy pathway
Paper: BOARD INVITED REVIEW: Oxidative stress and efficiency: the tightrope act of mitochondria in health and disease,. Walter G Bottje. J Anim Sci. 2019 Aug;97(8):3169-3179. PMC6667250, F3
Candidate Homo sapiens genes, from OCR of the figure and alias matching: MTOR, ATG12, ATG14, ATG4A, ATG13, ULK3, BCL2, ATG10, ATG3, ATG5, ULK1, ATG16L1, ATG7, RUBCN, UVRAG, PEMT, NBR1, MAP1LC3C

Caption: Feed efficiency and the autophagy pathway. Evidence for autophagy pathway enrichment was reported by . Genes shown in dark red were differentially expressed as determined by reverse transcriptase polymerase chain reaction (RT–PCR). Genes in pink and green that were higher or lower, respectively, in breast muscle of the high FE compared to the low FE Pedigree Male phenotype. Vacuole sorting protein (VPS) genes are shown as bars for simplicity. The figure was based on one provided in with modifications.
